Synaptonemal complex assembly enabled by sycp2 Drer
Organism: Danio rerio
Type: Gene Ontology causal activity model

Activities:
1. activity of sycp2 [mutant phenotype: PMID 32092049]
   is causally upstream of or within synaptonemal complex assembly [mutant phenotype: PMID 32092049]

2. activity of sycp2 [mutant phenotype: PMID 32092049]
   is causally upstream of or within reciprocal meiotic recombination [mutant phenotype: PMID 32092049]

3. activity of sycp2 [mutant phenotype: PMID 32092049]
   is causally upstream of or within homologous chromosome pairing at meiosis [mutant phenotype: PMID 32092049]
Other statements:
- homologous chromosome pairing at meiosis
- molecular_function
- reciprocal meiotic recombination
- sycp2
- synaptonemal complex assembly

Gene products: sycp2